O-alpha-D-galactopyranosyl-(1->6)-O-alpha-D-galactopyranosyl-(1->2)-4-O-methyl-chiro-inositol (cpd25013) in ModelSEED biochemistry

formula C19H34O16, charge 0, mass 518.0; SMILES CO[C@H]1[C@H](O)[C@@H](O[C@H]2O[C@H](CO[C@H]3O[C@H](CO)[C@H](O)[C@H](O)[C@H]3O)[C@H](O)[C@H](O)[C@H]2O)[C@@H](O)[C@H](O)[C@@H]1O; InChIKey ATDWJHOSZLOQDJ-LMKXGGCJSA-N

Synonyms: ciceritol

MetaCyc CPD-8049

Formed in:
- H2O [inside] + ATP [inside] + O-alpha-D-galactopyranosyl-(1->6)-O-alpha-D-galactopyranosyl-(1->2)-4-O-methyl-chiro-inositol [outside] => ADP [inside] + Phosphate [inside] + H+ [inside] + O-alpha-D-galactopyranosyl-(1->6)-O-alpha-D-galactopyranosyl-(1->2)-4-O-methyl-chiro-inositol [inside] (rxn18561, EC 3.6.3.18)
- Galactinol + O-alpha-D-galactopyranosyl-(1->2)-4-O-methyl-chiro-inositol <=> L-Inositol + O-alpha-D-galactopyranosyl-(1->6)-O-alpha-D-galactopyranosyl-(1->2)-4-O-methyl-chiro-inositol (rxn24746, EC 2.4.1.-)
- O-alpha-D-galactopyranosyl-(1->6)-O-alpha-D-galactopyranosyl-(1->2)-4-O-methyl-chiro-inositol [outside] <=> O-alpha-D-galactopyranosyl-(1->6)-O-alpha-D-galactopyranosyl-(1->2)-4-O-methyl-chiro-inositol [inside] (rxn29424)
- H+ [outside] + O-alpha-D-galactopyranosyl-(1->6)-O-alpha-D-galactopyranosyl-(1->2)-4-O-methyl-chiro-inositol [outside] <=> H+ [inside] + O-alpha-D-galactopyranosyl-(1->6)-O-alpha-D-galactopyranosyl-(1->2)-4-O-methyl-chiro-inositol [inside] (rxn29593)